MIBiG BGC0000600: thurincin H

Organism: Bacillus thuringiensis (NCBI taxon 1428)
Biosynthetic class: ribosomal, RiPP
Locus: FJ977580.1
Annotation: completeness unknown, quality questionable.

Compounds
thurincin H: C134H204N34O45S4, 3137.3603 Da; SMILES C(C(N)=O)[C@@]12SC[C@@](C(=O)N[C@@H](CO)C(=O)N[C@@H](C(C)C)C(=O)N[C@@H](CCC(O)=O)C(=O)N[C@@H](CC(C)C)C(=O)N[C@@H](CC(C)C)C(=O)N1)(NC(=O)[C@H](C)NC(=O)[C@H](C)NC(=O)[C@@]3(CS[C@]([C@@H](C)O)(NC(=O)[C@H]([C@@H](C)C)NC(=O)[C@H](CC(C)C)NC2=O)C(=O)N[C@@H](C)C(=O)N[C@@H](C)C(=O)N[C@@]4([C@@H](C)O)SC[C@@](C(=O)N[C@@H](CC(C)C)C(=O)N[C@@H](C(C)C)C(=O)N3)(NC(=O)[C@H](CO)NC(=O)[C@H](CC=5C=6C(NC5)=CC=CC6)NC(=O)[C@@H](NC([C@@H](NC([C@H](CC=7C=8C(NC7)=CC=CC8)NC([C@H](CC(O)=O)N)=O)=O)[C@@H](C)O)=O)CS[C@](C(N[C@H](C(N[C@H](C(N[C@H](C(O)=O)CO)=O)C)=O)[C@@H](C)O)=O)(CO)NC(=O)[C@H](C)NC(=O)CNC4=O)[H])[H])[H]; bioactivity: Antibiotic (antibacterial) (tested, not observed); structure evidence: MS/MS [doi:10.1002/anie.201102527]

Genes, in cluster order
thnP (ACY56714.1; 465 aa, - strand): ThnP. predicted role: biosynthetic, additional; domains Peptidase_S8
thnE (ACY56715.1; 215 aa, - strand): ThnE
thnD (ACY56716.1; 288 aa, - strand): ThnD. predicted role: transport
thnR (ACY56717.1; 127 aa, - strand): ThnR. predicted role: regulatory
thnA1 (ACN24983.1; 40 aa, + strand): thurincin H precursor
thnA2 (ACN24984.1; 40 aa, + strand): thurincin H precursor
thnA3 (ACN24985.1; 40 aa, + strand): thurincin H precursor
thnB (ACY56718.1; 459 aa, + strand): ThnB. predicted role: biosynthetic; domains Thurincin_rSAM_RRE, PF05402, PqqD_RRE, subtilosin, PF04055, TIGR04085, SPASM
thnT (ACY56719.1; 569 aa, + strand): ThnT. predicted role: transport
thnI (ACY56720.1; 95 aa, + strand): ThnI

References: PMID 19732155, doi:10.1002/anie.201102527, doi:10.1111/j.1574-6968.2009.01749.x